Primary Hyperoxaluria Type I
Source: PathBank, through Pathway Commons. Organism: Homo sapiens.
Genes (7): AARS1, AARS2, AGXT, GPT, GPT2, MPC1, PC
Small molecules (13): 2-oxoglutaric acid; ADP; ATP; L-alanine; L-glutamic acid; adenosine 5'-monophosphate; diphosphate(4-); glycine; glyoxylic acid; hydrogencarbonate; oxaloacetic acid; phosphate(3-); pyruvic acid
Pathway Commons derived these pairs by rule from the database's reactions. Any PMIDs belong to those reactions, and may not test the pair.

Network:
- AGXT catalyses a step that precedes the step catalysed by AARS1, AARS2 [PMID 6783036]; GPT2 [PMID 6783036, 11863375]; GPT [PMID 1931970, 6783036]; PC.
- GPT catalyses a step that precedes the step catalysed by AARS1 [PMID 1931970, 7654687, 9119391, 11863375, 16906134]; AARS2 [PMID 1931970]; AGXT [PMID 1931970, 6783036]; MPC1, PC.
- GPT2 catalyses a step that precedes the step catalysed by AARS1, AARS2 [PMID 11863375]; AGXT [PMID 6783036, 11863375]; MPC1; PC [PMID 4826475, 9585002, 10229653, 11863375, 12437512, 18613815 and 4 more].
- MPC1 catalyses a step that precedes the step catalysed by AGXT, GPT, GPT2; PC [PMID 4822737, 4826475, 9585002, 9597748, 10229653, 11945601 and 14 more].
- ATP is consumed under control of AARS1, AARS2, PC.
- glycine is consumed under control of AGXT.
- Each of L-glutamic acid, 2-oxoglutaric acid is consumed under control of GPT, GPT2.
- glyoxylic acid is consumed under control of AGXT [PMID 1703535, 2363689, 3416563, 12899834, 15802217].
- L-alanine is consumed under control of AARS1, AARS2; AGXT [PMID 1703535, 9038835, 9783918]; GPT, GPT2 [PMID 11863375].
- hydrogencarbonate is consumed under control of PC [PMID 4826475, 6548474, 9585002, 9597748, 10229653, 12437512 and 4 more].
- pyruvic acid is consumed under control of AGXT, GPT, GPT2, PC.
- ATP is used to produce ADP, adenosine 5'-monophosphate, diphosphate(4-), oxaloacetic acid, phosphate(3-).
- glycine is used to produce L-alanine, glyoxylic acid.
- L-glutamic acid is used to produce 2-oxoglutaric acid, L-alanine.
- glyoxylic acid is used to produce glycine, pyruvic acid.
- L-alanine is used to produce glycine [PMID 1703535, 9038835, 9783918, 15240345]; L-glutamic acid, diphosphate(4-), pyruvic acid; adenosine 5'-monophosphate [PMID 911815, 1874447, 1998498, 2176490, 2785919, 3170595 and 23 more].
- hydrogencarbonate is used to produce ADP, oxaloacetic acid, phosphate(3-).
- 2-oxoglutaric acid is used to produce L-glutamic acid, pyruvic acid.
- pyruvic acid is used to produce 2-oxoglutaric acid, ADP, L-alanine, glyoxylic acid, oxaloacetic acid, phosphate(3-).
- Each of AARS1, AARS2 controls production of adenosine 5'-monophosphate, diphosphate(4-).
- AGXT controls production of glycine [PMID 1703535, 9038835, 9783918]; glyoxylic acid, pyruvic acid; L-alanine [PMID 9783918, 10960483].
- Each of GPT, GPT2 controls production of 2-oxoglutaric acid, L-glutamic acid, pyruvic acid; L-alanine [PMID 11863375].
- PC controls production of ADP, oxaloacetic acid, phosphate(3-).
- ATP reacts with L-alanine, hydrogencarbonate, pyruvic acid.
- Each of glycine, L-glutamic acid, hydrogencarbonate reacts with pyruvic acid.
- glyoxylic acid reacts with L-alanine.
- L-alanine reacts with 2-oxoglutaric acid.
- MPC1 controls transport of the chemical pyruvic acid.